Transport systems of one family in the Transporter Classification Database (Putative transport proteins).

AmpE (284aas; 6 putative TMSs). Putative signal transduction protein for ampicillin resistance.
Example: AmpE of E. coli (P0AE14) [Bacteria]
Protein: ampE (P0AE14) - Protein AmpE - Escherichia coli (strain K12) - 5 TMS - Cell inner membrane / Multi-pass membrane protein
PMIDs: 2691840, 2607970, 9278503, 16738553, 15919996

CobD/CbiB cobalamin biosynthesis protein (326aas; 5-6 TMSs)
Example: CobD of Ralstonia metallidurans (Q1LK71) [Bacteria]
Protein: Q1LK71 - Putative cobalamin biosynthesis CobD-related transmembrane protein - Ralstonia metallidurans (strain CH34 / ATCC 43123 / DSM 2839) - 5 TMS

CobD cobalamin biosynthesis protein (298aas; 6 TMSs)
Example: CobD of Methanothermus fervidus (E3GWE8) [Archaea]
Protein: E3GWE8 - Cobalamin biosynthesis protein CobD - Methanothermus fervidus (strain ATCC 43054 / DSM 2088 / JCM 10308 / V24 S) - 6 TMS

CbiB/CobD family protein. (328aas; 6 TMSs).
Example: CbiB protein of Methanosarcina mazei (Q8PVB2) [Archaea]
Protein: Q8PVB2 - Probable cobalamin biosynthesis protein CobD - Methanosarcina mazei (strain ATCC BAA-159 / DSM 3647 / Goe1 / Go1 / JCM 11833 / OCM 88) - 6 TMS - Cell membrane / Multi-pass membrane protein
PMIDs: 12125824

The entry described above is The AmpE/CobD (AmpE/CobD) Family (TC 9.B.125).